Pathway: L-methionine biosynthesis via salvage pathway
Organism: Escherichia coli O45:K1 (strain S88 / ExPEC)

Class: Amino-acid biosynthesis

Member: 5-methylthioribulose-1-phosphate/5-deoxyribulose-1-phosphate aldolase, gene ald2 (ECS88_4903), UniProt B7MMH7, EC 4.1.2.62
  5-(methylsulfanyl)-D-ribulose 1-phosphate => 2-(methylsulfanyl)acetaldehyde + dihydroxyacetone phosphate [RHEA:56940] PMID:31950558
  5-deoxy-D-ribulose 1-phosphate => dihydroxyacetone phosphate + acetaldehyde [RHEA:61300] PMID:31950558
  Cofactors: Co(2+)
  Evidence for the pathway: curator inference (PMID:31950558)

Sub-pathway: S-methyl-5-thio-alpha-D-ribose 1-phosphate from S-methyl-5'-thioadenosine (hydrolase route)
Step 1 of 2: 5'-methylthioadenosine/S-adenosylhomocysteine nucleosidase, gene mtnN (ECS88_0170), UniProt B7MBE2, EC 3.2.2.9
  S-adenosyl-L-homocysteine + H2O => S-(5-deoxy-D-ribos-5-yl)-L-homocysteine + adenine [RHEA:17805] PMID:31950558
  S-methyl-5'-thioadenosine + H2O => 5-(methylsulfanyl)-D-ribose + adenine [RHEA:13617] PMID:31950558
  5'-deoxyadenosine + H2O => 5-deoxy-D-ribose + adenine [RHEA:29859] PMID:31950558
  Function: Catalyzes the irreversible cleavage of the glycosidic bond in both 5'-methylthioadenosine (MTA) and S-adenosylhomocysteine (SAH/AdoHcy) to adenine and the corresponding thioribose, 5'-methylthioribose and S-ribosylhomocysteine, respectively. Also cleaves 5'-deoxyadenosine, a toxic by-product of radical S-adenosylmethionine (SAM) enzymes, into 5-deoxyribose and adenine (PubMed:31950558). Thus, is required for in vivo function of the radical SAM enzymes biotin synthase and lipoic acid synthase, that are inhibited by 5'-deoxyadenosine accumulation (By similarity). Part of a bifunctional DHAP-shunt salvage pathway for SAM by-products (PubMed:31950558).
  Evidence for the pathway: by sequence model
Step 2 of 2: Methylthioribose kinase, gene mtnK (ECS88_4901), UniProt B7MMH5, EC 2.7.1.100
  5-(methylsulfanyl)-D-ribose + ATP => 5-(methylsulfanyl)-alpha-D-ribose 1-phosphate + ADP + H(+) [RHEA:22312] PMID:31950558
  5-deoxy-D-ribose + ATP => 5-deoxy-alpha-D-ribose 1-phosphate + ADP + H(+) [RHEA:61288] PMID:31950558
  Evidence for the pathway: experimental (PMID:31950558)

Sub-pathway: L-methionine from S-methyl-5-thio-alpha-D-ribose 1-phosphate
Step 1 of 6: Methylthioribose-1-phosphate isomerase, gene mtnA (ECS88_4902), UniProt B7MMH6, EC 5.3.1.23
  5-(methylsulfanyl)-alpha-D-ribose 1-phosphate => 5-(methylsulfanyl)-D-ribulose 1-phosphate [RHEA:19989] PMID:31950558
  5-deoxy-alpha-D-ribose 1-phosphate => 5-deoxy-D-ribulose 1-phosphate [RHEA:61296] PMID:31950558
  Evidence for the pathway: by sequence model
